Thermodynamics of the reactions of tryptophan synthase (EC 4.2.1.20), NIST TECRDB

D-glyceraldehyde 3-phosphate(aq) + indole(aq) = 1-(indol-3-yl)glycerol 3-phosphate(aq)
  Wiesinger H.; Hinz H.J.; Arch. Biochem. Biophys.; 242 440 (1985). Method: calorimetry and spectrophotometry. Buffer: sodium diphosphate (0.1 mol dm-3).
  - ΔH -33.8 kJ/mol, T 298.15 K, pH 7.5
D-glyceraldehyde 3-phosphate(aq) + indole(aq) = 1-(indol-3-yl)glycerol 3-phosphate(aq)
  Kishore N.; Tewari Y. B.; Akers D.L.; Goldberg R.N.; Miles E.W.; Biophys. Chem.; 73 265 (1998). Method: calorimetry. Buffer: phosphate.
  - ΔH -46.9 kJ/mol, T 298.15 K, pH 7.26
D-glyceraldehyde 3-phosphate(aq) + indole(aq) = 1-(indol-3-yl)glycerol 3-phosphate(aq)
  Weischet W.O.; Kirschner K.; Eur. J. Biochem.; 65 365 (1976). Method: spectrophotometry. Buffer: Tris (0.05 mol dm-3).
  - K' 2300, T 298.15 K, pH 7.8, rating C
indole(aq) + L-serine(aq) = L-tryptophan(aq) + H2O(l)
  Wiesinger H.; Hinz H.J.; Arch. Biochem. Biophys.; 242 440 (1985). Method: calorimetry and spectrophotometry. Buffer: sodium diphosphate (0.1 mol dm-3) and Tris (0.2 mol dm-3) + sodium diphosphate (0.1 mol dm-3).
  - ΔH -78.7 kJ/mol, T 283.15 K, pH 7.5
  - ΔH -80.3 kJ/mol, T 298.15 K, pH 7.5
  - ΔH -80.6 kJ/mol, T 308.15 K, pH 7.5
indole(aq) + L-serine(aq) = L-tryptophan(aq) + H2O(l)
  Wiesinger H.; Hinz H.J.; Arch. Biochem. Biophys.; 242 440 (1985). Method: calorimetry and spectrophotometry. Buffer: sodium diphosphate (0.1 mol dm-3) and Tris (0.2 mol dm-3) + Tris (0.2 mol dm-3).
  - ΔH -81.2 kJ/mol, T 298.15 K, pH 7.5
indole(aq) + L-serine(aq) = L-tryptophan(aq) + H2O(l)
  Kishore N.; Tewari Y. B.; Akers D.L.; Goldberg R.N.; Miles E.W.; Biophys. Chem.; 73 265 (1998). Method: calorimetry. Buffer: phosphate.
  - ΔH -74.5 kJ/mol, T 298.15 K, pH 7.01
1-(indol-3-yl)glycerol 3-phosphate(aq) + L-serine(aq) = L-tryptophan(aq) + D-glyceraldehyde 3-phosphate(aq) + H2O(l)
  Wiesinger H.; Hinz H.J.; Arch. Biochem. Biophys.; 242 440 (1985). Method: calorimetry and spectrophotometry. Buffer: sodium diphosphate (0.1 mol dm-3).
  - ΔH -34 kJ/mol, T 298.15 K, pH 7.5
1-(indol-3-yl)glycerol 3-phosphate(aq) + L-serine(aq) = L-tryptophan(aq) + D-glyceraldehyde 3-phosphate(aq) + H2O(l)
  Kishore N.; Tewari Y. B.; Akers D.L.; Goldberg R.N.; Miles E.W.; Biophys. Chem.; 73 265 (1998). Method: calorimetry. Buffer: phosphate.
  - ΔH -27.8 kJ/mol, T 298.15 K, pH 7.57
L-serine(aq) = pyruvate(aq) + ammonia(aq)
  Wiesinger H.; Hinz H.J.; Arch. Biochem. Biophys.; 242 440 (1985). Method: calorimetry. Buffer: sodium diphosphate (0.1 mol dm-3).
  - ΔH -7.3 kJ/mol, T 308.15 K, pH 7.5
L-serine(aq) = pyruvate(aq) + ammonia(aq)
  Kishore N.; Tewari Y. B.; Akers D.L.; Goldberg R.N.; Miles E.W.; Biophys. Chem.; 73 265 (1998). Method: calorimetry. Buffer: phosphate.
  - ΔH -12.1 kJ/mol, T 308.15 K, pH 6.90
indole(aq) + D-glyceraldehyde 3-phosphate(aq) = 1-(indol-3-yl)glycerol 3-phosphate(aq)
  Kishore N.; Tewari Y. B.; Akers D.L.; Goldberg R.N.; Miles E.W.; Biophys. Chem.; 73 265 (1998). Method: HPLC. Buffer: phosphate.
  - T 298.15 K, pH 7.54, rating A